An enzyme

Reaction:
- 4-coumaroyl-CoA + S-adenosyl-L-methionine = CoA + S-methyl-5'-thioadenosine + N-(4-coumaroyl)-L-homoserine lactone

Reactions in KEGG:
- p-Coumaroyl-CoA + S-Adenosyl-L-methionine <=> CoA + 5'-Methylthioadenosine + N-(4-Coumaroyl)-L-homoserine lactone (R10529)

Substrates:
- 4-coumaroyl-CoA; S-adenosyl-L-methionine

Products:
- CoA; S-methyl-5'-thioadenosine; N-(4-coumaroyl)-L-homoserine lactone

This enzyme is 4-coumaroyl-homoserine lactone synthase.
EC 2.3.1.229
Class: Transferases > Acyltransferases > Transferring groups other than aminoacyl groups
Systematic name: 4-coumaroyl-CoA:S-adenosyl-L-methionine trans-4-coumaroyltranserase (lactone-forming, methylthioadenosine-releasing)
Also called: p-coumaryl-homoserine lactone synthase; RpaI

Comment:
- The enzyme is found in the bacterium Rhodopseudomonas palustris, which produces N-(4-coumaroyl)-L-homoserine lactone as a quorum-sensing signal.

Orthologs:
- acyl-homoserine lactone synthase (bjaI, rpaI, K18096)

History:
- EC 2.3.1.229 created 2013

References:
- Schaefer AL et al. A new class of homoserine lactone quorum-sensing signals. Nature 454:595-9 (2008) PMID:18563084
